One subsystem of iLB1027_lipid, a genome-scale metabolic model of Phaeodactylum tricornutum CCAP 1055/1: 24 reactions and 25 genes.

1. Photon transport, extracellular
   Light [extracellular space] → Light [cytosol]

2. CO2 transporter via diffusion
   CO2 [extracellular space] ⇌ CO2 [cytosol]

3. Nitrite transport, extracellular
   Nitrite [cytosol] ⇌ Nitrite [extracellular space]
   Genes: PHATRDRAFT_2171

4. Nitrate transport, extracellular
   Nitrate [extracellular space] ⇌ Nitrate [cytosol]
   Genes: PHATRDRAFT_2171

5. Glycolate transport via diffusion
   Glycolate [cytosol] → Glycolate [extracellular space]

6. Selenite transport via diffusion, cytosol
   Selenite [extracellular space] ⇌ Selenite [cytosol]

7. O2 transport  diffusion
   O2 [extracellular space] ⇌ O2 [cytosol]

8. H2O transport via diffusion
   H2O [extracellular space] ⇌ H2O [cytosol]

9. Magnesium transport in/out via permease (no H+)
   Magnesium [extracellular space] → Magnesium [cytosol]
   Genes: PHATRDRAFT_42545 [Phatr3_EG02183]

10. Pyrophosphate energized proton pump, EC 3.6.1.1
   H2O [cytosol] + Diphosphate [cytosol] → H+ [extracellular space] + 2 Phosphate [cytosol]
   Genes: PHATRDRAFT_26190

11. Inorganic diphosphatase (sodium translocation)
   H2O [cytosol] + Sodium [cytosol] + Diphosphate [cytosol] → H+ [cytosol] + Sodium [extracellular space] + 2 Phosphate [cytosol]
   Genes: PHATRDRAFT_15815

12. ATPase  cytosolic, EC 3.6.1.5, 3.6.3.34, 3.6.3.20, 3.6.3.53, 3.6.3.8, 3.6.3.32, 3.6.4.12, 3.6.3.48, 3.6.3.40, 3.6.3.9, 3.6.3.23, 3.6.3.22, 3.6.3.54, 3.6.3.1, 3.6.1.8, 3.6.3.29, 3.6.3.17, 3.6.3.50, 3.6.3.39, 3.6.3.19, 3.6.3.4, 3.6.3.35, 3.6.3.16, 3.6.4.4, 3.6.3.37, 3.6.4.8, 3.6.3.31, 3.6.3.6, 3.6.4.5, 3.6.3.52, 3.6.3.2, 3.6.3.14, 3.6.3.51, 3.6.3.25, 3.6.3.38, 3.6.3.33, 3.6.3.43, 3.6.4.10, 3.6.4.13, 3.6.3.3, 3.6.3.10, 3.6.3.24, 3.6.3.44, 3.6.3.15, 3.6.3.5, 3.6.1.3, 3.6.1.15, 3.6.4.2, 3.6.4.3, 3.6.3.42, 3.6.3.11, 3.6.3.28, 3.6.3.30, 3.6.4.1, 3.6.4.11, 3.6.3.47, 3.6.4.6, 3.6.3.36, 3.6.3.21, 3.6.3.12, 3.6.3.18, 3.6.3.26, 3.6.3.27, 3.6.3.7, 3.6.4.9, 3.6.4.7, 3.6.3.46, 3.6.3.41, 3.6.3.49
   ATP [cytosol] + H2O [cytosol] → ADP [cytosol] + H+ [extracellular space] + Phosphate [cytosol]
   Genes: ATPase-3A [PHATRDRAFT_12452] or ATPase2-3A [Phatr3_EG02611]

13. CO transporter via diffusion
   Carbon monoxide [cytosol] → Carbon monoxide [extracellular space]

14. Ferrous iron uptake (GTP-dependent), plasma membrane
   Fe2+ [extracellular space] + GTP [cytosol] + H2O [cytosol] → Fe2+ [cytosol] + GDP [cytosol] + H+ [cytosol] + Phosphate [cytosol]

15. Ammonia transport  efflux  cytosol to extracellular
   Ammonium [cytosol] ⇌ Ammonium [extracellular space]

16. Phosphate reversible transport via symport
   H+ [extracellular space] + Phosphate [extracellular space] ⇌ H+ [cytosol] + Phosphate [cytosol]
   Genes: PHATRDRAFT_46692 or PHATRDRAFT_17265 or PHATRDRAFT_draft462

17. Phosphate transport in/out via two Na+ symporter
   2 Sodium [extracellular space] + Phosphate [extracellular space] → 2 Sodium [cytosol] + Phosphate [cytosol]
   Genes: PHATRDRAFT_47239 or PHATRDRAFT_47667 or PHATRDRAFT_40433 or PHATRDRAFT_33266 or PHATRDRAFT_49842

18. Phosphate/Na+ symport
   2 Sodium [chloroplast] + Phosphate [chloroplast] → 2 Sodium [cytosol] + Phosphate [cytosol]
   Genes: PHATRDRAFT_23830

19. Sodium proton antiporter  HNA is 11
   H+ [cytosol] + Sodium [extracellular space] → H+ [extracellular space] + Sodium [cytosol]
   Genes: PHATRDRAFT_43552

20. Urea active transporter, extracellular
   Sodium [extracellular space] + Urea [extracellular space] → Sodium [cytosol] + Urea [cytosol]
   Genes: PHATRDRAFT_20424 or PHATRDRAFT_768

21. Sodium-driven chloride bicarbonate exchanger
   Chloride [cytosol] + Bicarbonate [extracellular space] + Sodium [extracellular space] ⇌ Chloride [extracellular space] + Bicarbonate [cytosol] + Sodium [cytosol]
   Genes: PHATRDRAFT_54405 or Phatr3_EG02360 or PHATRDRAFT_draft1806 or PHATRDRAFT_1534

22. Chloride:proton antiporter (2:1)
   Chloride [extracellular space] + H+ [cytosol] ⇌ Chloride [cytosol] + H+ [extracellular space]
   Genes: PHATRDRAFT_46097

23. Sulfate transport via sodium symport
   2 Sodium [extracellular space] + Sulfate [extracellular space] ⇌ 2 Sodium [cytosol] + Sulfate [cytosol]
   Genes: PHATRDRAFT_draft18

24. Sulfate transport, extracellular
   2 H+ [cytosol] + Sulfate [cytosol] ⇌ 2 H+ [extracellular space] + Sulfate [extracellular space]
   Genes: PHATRDRAFT_22453

Subsystem: Transport, extracellular